Pathway figure: Model of TFEB regulation and function during starvation
Paper: Lysosomal Adaptation: How the Lysosome Responds to External Cues. Carmine Settembre, et al. Cold Spring Harb Perspect Biol. 2014 Jun;6(6):a016907. PMC4031961, F4
Text mining of the figure suggests these Homo sapiens genes: PPARGC1A, TFEB, PPARA

Caption: Model of TFEB regulation and function during starvation. This model illustrates how TFEB mediates the starvation response by regulating lipid catabolism. In the presence of sufficient nutrients, TFEB interacts with the LYNUS machinery, which senses lysosomal nutrient levels via the vacuolar ATPase (V-ATPase) complex, and is phosphorylated by mammalian target of rapamycin complex 1 (mTORC1) on the lysosomal surface (1). This keeps TFEB inactive by cytosolic sequestration. During starvation, mTORC1 is released from the LYNUS machinery and becomes inactive. Thus, TFEB can no longer be phosphorylated by mTORC1 and translocates to the nucleus, where it induces its own transcription (2). Therefore, starvation regulates TFEB activity through a dual mechanism that involves a posttranslational modification (that is, phosphorylation) and a transcriptional autoregulatory loop. Once in the nucleus, TFEB regulates the expression of genes involved in the lysosomal–autophagy pathway (3), as well as of Ppar-α (peroxisome proliferator-activated receptor-α) and Pgc-1α (PPAR-γ coactivator 1α) and their target genes (4). In this way, TFEB controls the starvation response by activating both lipophagy (5) and fatty acid β-oxidation (6). (Figure is based on data from ,.)
